GPCRs, non-odorant
Organism: Mus musculus. WikiPathways WP1396.
Classified as: G protein mediated signaling pathway

Listing of non-odorant Mouse GCPRs by coupling. Derived from AltAnalyze Gene 1.0ST data.


Also drawn, without a connecting line: Hrh2; P2ry6; Adcyap1r1; Fzd4; Adra1b; Adra1d; Grm8; Gprc5b; Adora1; Htr4; Prokr1; Adora2a; Fzd5; Agtr1a; Agtr2; Rxfp3; Gprc5d; Adora3 (Tmigd3); Htr6; Prokr2; Adora2b; Fzd6; Agtr1b; Bai1 (Adgrb1); Rxfp4; Hcrtr2; Adra2a; Htr7; Ptafr; Adrb1; Fzd7; Avpr1a; Bai3 (Adgrb3); S1pr1; Hrh4; Adra2b; Lhcgr; Ptger1; Adrb2; Fzd8; Avpr1b; Bdkrb1; Sstr3; Htr5a; Adra2c; Mc1r; Ptgfr; Adrb3; Fzd9; Bdkrb2; C3ar1; Sstr5; Htr5b; Aplnr; Mc2r; Qrfpr; Avpr2; Gnrhr; Casr; C5ar1; Hrh1; Lpar5; Cnr1; Mc3r; Sstr2; Calcr; Gpr6; Cckar; Ccbp2 (Ackr2); Hrh3; Lphn1 (Adgrl1); Cnr2; Mc4r; Tacr1; Calcrl; Gpr68; Cckbr; Ccr1l1; Htr1a; Lphn2 (Adgrl2); Drd2; Mc5r; Tacr2; Crhr1; Gprc6a; Ccr1; Ccr7; Htr1b; Lphn3 (Adgrl3); Drd3; P2ry5 (Lpar6); Tacr3; Crhr2; Grm1; Ccr10; Ccr8; Htr1d; Ltb4r1; Drd4; Ptger2; Tas2r103; Drd1a; Grm5; Ccr2; Ccrl2; Htr1f; Mas1; Galr1; Ptger4; Tas2r105; Drd5; Grpr; Ccr3; Cd97 (Adgre5); Mtnr1a; Nmbr (1700016L04Rik); Gpr17; Ptgir; Tas2r108; Fshr; Hcrtr1; Ccr6; Celsr1; Mtnr1b; Nmur1; Gpr18; Pth2r; Tas2r110; Ghrhr; Htr2a; Ccr9; Celsr2; Niacr1 (Hcar2); Nmur2; Grm2; Rxfp2; Tas2r118; Gipr; Htr2b; Cxcr4; Celsr3; Npy5r; Npbwr1; Grm3; Sctr; Tas2r119; Glp1r; Htr2c; Cysltr1; Cx3cr1; Npy6r; Npsr1; Grm4; Taar1; Tas2r121; Glp2r; Il8ra (Cxcr1); Cysltr2; Cxcr3; P2ry12; Npy1r; Grm6; Tshr; Tas2r123; Gpbar1; Il8rb (Cxcr2); Ednra; Cxcr5; P2ry13; Npy2r; Grm7; Vipr1; Tas2r126; Gpr119; Kiss1r; Ednrb; Cxcr6; Opn3; Tas2r130; Ltb4r2; F2r; Cxcr7 (Ackr3); Opn4; Tas2r137; Npffr2; F2rl1; Darc (Ackr1); Opn5; Tas2r140; Ntsr1; F2rl2; Eltd1 (Adgrl4); Oprd1; Ccr4; Tas2r144; Gcgr; Ntsr2; F2rl3; Emr1 (Adgre1); Oprk1; Chrm1; LOC100048050 (Adgrl2); Tbxa2r; Lpar4; Oxgr1; Fpr1; Emr4 (Adgre4); Oprm1; Chrm2; Trhr; Ptgdr; Oxtr; Fzd1; Galr3; P2ry1; Chrm3; Uts2r; Pth1r; P2ry2; Fzd2; Gper (Gper1); P2ry10; Chrm4; Xcr1; Vipr2; P2ry4; Fzd3; Gpr120 (Ffar4); P2ry14 (F630111L10Rik); Chrm5; Gpr132; Ppyr1 (Npy4r); Ffar1; Gpr143; Prlhr; Ffar2; Adra1a; Gpr15; Rgr; Ffar3; LOC100048816 (Adgrb2); Lpar1; S1pr5; Gpr174; Ghsr; Rrh; Gabbr1; Lpar2; Gpr50; S1pr2; Rxfp1; Gabbr2; Gpr56 (Adgrg1); S1pr3; Galr2; Gpr64 (Adgrg2); S1pr4; Lpar3; Mchr1; Gpr65; Smo; Mrgprd; Gpr77 (C5ar2); Sstr1; Ptger3; Gprc5a; Sstr4; Sucnr1

Members (267): Grpr, Gpr132, Adgrl2, Grm2, Oprk1, Mc3r, Ccr9, Ptger3, Ghsr, Ccr10, Celsr1, Gabbr1, Npy5r, Htr2a, Rrh, P2ry12, Avpr1a, Cx3cr1, Adra2a, Cysltr1, Htr7, P2ry1, Lpar6, Pth1r, C5ar2, Ackr1, Hrh4, Tas2r121, Fpr1, Adrb2, Galr1, Hrh1, Mc4r, Celsr3, Adgrg1, Vipr1, Sstr3, Fzd3, P2ry4, Lhcgr, Ptger1, Fzd5, Ccr3, Avpr2, Kiss1r, Uts2r, Drd2, Rxfp4, Htr4, Chrm4, Tas2r105, Oxtr, Pth2r, Tmigd3, P2ry2, Gpr6, Calcr, Gabbr2, Sstr1, Gprc5d, Drd3, Tas2r108, Hcrtr2, Sstr4, Ntsr1, Hcrtr1, Chrm3, Ptgdr, Trhr, Taar1, Grm1, Ffar4, S1pr5, Mtnr1b, Smo, Chrm1, Fshr, Adgrb2, Gpr18, Adgrb1, Npy2r, Gprc6a, Crhr2, 1700016L04Rik, P2ry10, Gpr65, Calcrl, Drd5, Glp1r, Prokr2, S1pr3, Adrb1, Fzd2, Adcyap1r1, Htr1f, Tas2r140, Mrgprd, Adra2b, Agtr1a, Hrh3, Grm7, Adora1, Ghrhr, Htr5b, Ptgfr, Gipr, Fzd8, Tas2r110, Tas2r130, Adgrb3, Ccr4, Npsr1, Drd4, Oprd1, Gpr17, Celsr2, Agtr1b, Ednra, F630111L10Rik, C5ar1, Lpar3, Fzd6, Nmur2, F2r, Qrfpr, Agtr2, Ackr2, Tas2r103, Lpar2, Adra1a, P2ry6, Gpr174, Tacr3, Rxfp1, Gpr68, Adora2b, Htr6, Cnr1, Rxfp2, Cysltr2, Adgrl4, Adora2a, Ccr1l1, Bdkrb1, S1pr2, Htr2c, Ffar2, Ffar3, Ffar1, Ntsr2, Crhr1, Tas2r126, Mc2r, Htr5a, Adgre5, Glp2r, Cckar, Galr2, Gprc5a, Adgrl1, Ccr6, Npffr2, Ltb4r2, Ccrl2, S1pr4, Vipr2, Grm8, Ccr8, Fzd7, Cnr2, Cxcr1, Oxgr1, Tas2r144, Sucnr1, Tshr, Fzd9, Gpr15, F2rl2, Nmur1, Chrm5, Ednrb, Aplnr, Mas1, Grm3, F2rl1, Lpar5, Cckbr, Cxcr2, Cxcr4, Adra1d, Adrb3, Ccr7, Cxcr3, Rgr, Tas2r118, Tas2r137, Npbwr1, Ccr1, Sstr5, Ptgir, Adgre4, Tacr1, Adgrg2, Gnrhr, Xcr1, Galr3, Adgre1, Cxcr6, Sctr, C3ar1, Adra2c, Oprm1, Adgrl3, Gpr119, Lpar1, Npy4r, Grm4, F2rl3, Cxcr5, Opn3, Hcar2, Chrm2, P2ry13, Tas2r123, Mtnr1a, Avpr1b, Gpbar1, Ptafr, Ltb4r1, Htr1b, Rxfp3, Casr, Sstr2, Gprc5b, Fzd4, Ackr3, Htr1a, S1pr1, Npy6r, Mc5r, Opn4, Drd1, Lpar4, Htr2b, Opn5, Gpr50, Ccr2, Grm5, Gper1, Tas2r119, Bdkrb2, Prlhr, Ptger2, Tbxa2r, Mchr1, Grm6, Adra1b, Tacr2, Npy1r, Prokr1, Ptger4, Htr1d, Hrh2, Mc1r, Gpr143, Fzd1, Gcgr

Diagram labels: Non-Odorant Mouse GPCRs; Unspecified Coupling; Gq, Gi; Gs, Gq; GPCR Homology Unspecified coupling; Gq, G11; Go, Gq, Gi, G13, G12; G12, Gi; G11; Gs, Gi; Go, Gq, Gi
Notes on components:
- Grpr: Gastrin-releasing peptide receptor
- Gpr132: Probable G-protein coupled receptor 132
- LOC100048050 (Adgrl2): similar to calcium-independent alpha-latrotoxin receptor homolog 2
- Grm2: ’G protein-coupled receptor, family C, group 1, member B ’
- Oprk1: Kappa-type opioid receptor
- Mc3r: Melanocortin receptor 3
- Ccr9: chemokine -C-C motif receptor 9
- Ptger3: Isoform Alpha of Prostaglandin E2 receptor EP3 subtype
- Ghsr: Growth hormone secretagogue receptor type 1
- Ccr10: chemokine -C-C motif receptor 10
- Celsr1: ’cadherin, EGF LAG seven-pass G-type receptor 1 -flamingo homolog, Drosophila’
- Gabbr1: Isoform 1C of Gamma-aminobutyric acid type B receptor subunit 1
- Npy5r: Neuropeptide Y receptor type 5
- Htr2a: 5-hydroxytryptamine -serotonin receptor 2A
- Rrh: retinal pigment epithelium derived rhodopsin homolog
- P2ry12: ’purinergic receptor P2Y, G-protein coupled 12’
- Avpr1a: arginine vasopressin receptor 1A
- Cx3cr1: cdna:known chromosome:NCBIM37:9:119957811:119977400:-1
- Adra2a: ’adrenergic receptor, alpha 2a ’
- Cysltr1: Isoform 2 of Cysteinyl leukotriene receptor 1
- Htr7: 5-hydroxytryptamine -serotonin receptor 7
- P2ry1: ’purinergic receptor P2Y, G-protein coupled 1’
- P2ry5 (Lpar6): Oleoyl-L-alpha-lysophosphatidic acid receptor
- Pth1r: parathyroid hormone receptor 1
- Gpr77 (C5ar2): G protein-coupled receptor 77 isoform 2
- Darc (Ackr1): ’Duffy blood group, chemokine receptor’
- Hrh4: Histamine H4 receptor
- Tas2r121: ’taste receptor, type 2, member 121’
- Fpr1: formyl peptide receptor 1
- Adrb2: ’Adrenergic receptor, beta 2 ’
- Galr1: Galanin receptor type 1
- Hrh1: Histamine H1 receptor
- Mc4r: Melanocortin 4 receptor
- Celsr3: ’cadherin, EGF LAG seven-pass G-type receptor 3 -flamingo homolog, Drosophila’
- Gpr56 (Adgrg1): G-protein coupled receptor 56
- Vipr1: Vasoactive intestinal polypeptide receptor 1
- Sstr3: somatostatin receptor 3
- Fzd3: frizzled homolog 3 -Drosophila
- P2ry4: ’pyrimidinergic receptor P2Y, G-protein coupled, 4’
- Lhcgr: luteinizing hormone/choriogonadotropin receptor
- Ptger1: prostaglandin E receptor 1 -subtype EP1
- Fzd5: frizzled homolog 5 -Drosophila
- Ccr3: chemokine -C-C motif receptor 3
- Avpr2: Arginine vasopressin receptor 2
- Kiss1r: KiSS-1 receptor
- Uts2r: Urotensin II receptor
- Drd2: Isoform 2 of D-2 dopamine receptor
- Rxfp4: relaxin family peptide receptor 4
- Htr4: ’5 hydroxytryptamine -Serotonin receptor 4, isoform CRA_c ’
- Chrm4: Muscarinic acetylcholine receptor M4
- Tas2r105: ’taste receptor, type 2, member 105’
- Oxtr: oxytocin receptor
- Pth2r: Parathyroid hormone 2 receptor
- Adora3 (Tmigd3): Adenosine A3 receptor
- P2ry2: ’purinergic receptor P2Y, G-protein coupled 2’
- Gpr6: Sphingosine 1-phosphate receptor GPR6
- Calcr: calcitonin receptor isoform b precursor
- Lphn2 (Adgrl2): latrophilin 2
- Gabbr2: Gamma-aminobutyric acid type B receptor subunit 2
- Sstr1: Somatostatin receptor type 1
- Gprc5d: Isoform 2 of G-protein coupled receptor family C group 5 member D
- Drd3: Isoform D3Long of D-3 dopamine receptor
- Tas2r108: ’taste receptor, type 2, member 108’
- Hcrtr2: Isoform 1 of Orexin receptor type 2
- Sstr4: somatostatin receptor 4
- Ntsr1: cdna:known chromosome:NCBIM37:2:180234681:180279684:1
- Hcrtr1: hypocretin -orexin receptor 1
- Chrm3: ’cholinergic receptor, muscarinic 3, cardiac’
- Ptgdr: Prostaglandin D2 receptor
- Trhr: Thyrotropin-releasing hormone receptor
- Taar1: Trace amine-associated receptor 1
- Grm1: Isoform 2 of Metabotropic glutamate receptor 1
- Gpr120 (Ffar4): G-protein coupled receptor 120
- S1pr5: Sphingosine 1-phosphate receptor 5
- Mtnr1b: Melatonin receptor type 1B
- Smo: smoothened homolog -Drosophila
- Chrm1: ’cholinergic receptor, muscarinic 1, CNS’
- Fshr: Follicle-stimulating hormone receptor
- LOC100048816 (Adgrb2): Isoform 3 of Brain-specific angiogenesis inhibitor 2
- Gpr18: N-arachidonyl glycine receptor
- Bai1 (Adgrb1): Brain-specific angiogenesis inhibitor 1
- Npy2r: Neuropeptide Y receptor type 2
- Gprc6a: Isoform 3 of G-protein coupled receptor family C group 6 member A
- Crhr2: Soluble corticotropin releasing factor receptor type 2 alpha
- Nmbr (1700016L04Rik): Neuromedin-B receptor
- P2ry10: ’purinergic receptor P2Y, G-protein coupled 10’
- Gpr65: Putative uncharacterized protein
- Calcrl: Calcitonin gene-related peptide type 1 receptor
- Drd5: D-1B dopamine receptor
- Glp1r: glucagon-like peptide 1 receptor
- Prokr2: Prokineticin receptor 2
- S1pr3: Sphingosine 1-phosphate receptor 3
- Adrb1: ’adrenergic receptor, beta 1 ’
- Fzd2: frizzled homolog 2 -Drosophila
- Adcyap1r1: Pituitary adenylate cyclase-activating polypeptide type I receptor
- Htr1f: 5-hydroxytryptamine -serotonin receptor 1F
- Tas2r140: ’taste receptor, type 2, member 140’
- Mrgprd: Mas-related G-protein coupled receptor member D
- Adra2b: ’adrenergic receptor, alpha 2b ’
- Agtr1a: ’angiotensin II receptor, type 1a’
- Hrh3: Histamine H3 receptor
- Grm7: ’glutamate receptor, metabotropic 7’
- Adora1: adenosine A1 receptor
- Ghrhr: growth hormone releasing hormone receptor precursor
- Htr5b: 5-hydroxytryptamine -serotonin receptor 5B
- Ptgfr: Prostaglandin F2-alpha receptor
- Gipr: Isoform 1 of Gastric inhibitory polypeptide receptor
- Fzd8: frizzled homolog 8 -Drosophila
- Tas2r110: ’taste receptor, type 2, member 110’
- Tas2r130: ’taste receptor, type 2, member 130’
- Bai3 (Adgrb3): Brain-specific angiogenesis inhibitor 3
- Ccr4: chemokine -C-C motif receptor 4
- Npsr1: neuropeptide S receptor 1
- Drd4: D-4 dopamine receptor
- Oprd1: Delta-type opioid receptor
- Gpr17: Uracil nucleotide/cysteinyl leukotriene receptor
- Celsr2: ’cadherin, EGF LAG seven-pass G-type receptor 2 -flamingo homolog, Drosophila’
- Agtr1b: ’angiotensin II receptor, type 1b’
- Ednra: endothelin receptor type A
- P2ry14 (F630111L10Rik): ’purinergic receptor P2Y, G-protein coupled, 14’
- C5ar1: ’complement component 5, receptor 1 ’
- Lpar3: Lysophosphatidic acid receptor 3
- Fzd6: frizzled homolog 6 -Drosophila
- Nmur2: Neuromedin-U receptor 2
- F2r: coagulation factor II -thrombin receptor
- Qrfpr: Pyroglutamylated RFamide peptide receptor
- Agtr2: Putative uncharacterized protein
- Ccbp2 (Ackr2): Chemokine binding protein 2
- Tas2r103: ’taste receptor, type 2, member 103’
- Lpar2: ’endothelial differentiation, lysophosphatidic acid G-protein-coupled receptor 4 ’
- Adra1a: ’Adrenergic receptor, alpha 1a ’
- P2ry6: ’pyrimidinergic receptor P2Y, G-protein coupled, 6’
- Gpr174: Probable G-protein coupled receptor 174
- Tacr3: Neuromedin-K receptor
- Rxfp1: relaxin/insulin-like family peptide receptor 1
- Gpr68: Sphingosylphosphorylcholine receptor
- Adora2b: Putative uncharacterized protein
- Htr6: 5-hydroxytryptamine -serotonin receptor 6
- Cnr1: cannabinoid receptor 1 -brain
- Rxfp2: relaxin/insulin-like family peptide receptor 2
- Cysltr2: Cysteinyl leukotriene receptor 2
- Eltd1 (Adgrl4): ’EGF, latrophilin seven transmembrane domain-containing protein 1 ’
- Adora2a: adenosine A2a receptor
- Ccr1l1: chemokine -C-C motif receptor 1-like 1
- Bdkrb1: ’bradykinin receptor, beta 1’
- S1pr2: ’endothelial differentiation, sphingolipid G-protein-coupled receptor, 5 ’
- Htr2c: 5-hydroxytryptamine -serotonin receptor 2C
- Ffar2: Free fatty acid receptor 2
- Ffar3: Free fatty acid receptor 3
- Ffar1: Free fatty acid receptor 1
- Ntsr2: neurotensin receptor 2
- Crhr1: Corticotropin releasing hormone receptor variant 1f
- Tas2r126: ’taste receptor, type 2, member 126’
- Mc2r: Adrenocorticotropic hormone receptor
- Htr5a: 5-hydroxytryptamine -serotonin receptor 5A
- Cd97 (Adgre5): Isoform 3 of CD97 antigen
- Glp2r: Putative uncharacterized protein
- Cckar: Cholecystokinin receptor type A
- Galr2: galanin receptor 2
- Gprc5a: ’G protein-coupled receptor, family C, group 5, member A’
- Lphn1 (Adgrl1): Isoform 2 of Latrophilin-1
- Ccr6: chemokine -C-C motif receptor 6
- Npffr2: Neuropeptide FF receptor 2
- Ltb4r2: Leukotriene B4 receptor 2
- Ccrl2: chemokine -C-C motif receptor-like 2
- S1pr4: Sphingosine 1-phosphate receptor 4
- Vipr2: Vasoactive intestinal polypeptide receptor 2
- Grm8: ’Glutamate receptor, metabotropic 8 ’
- Ccr8: chemokine -C-C motif receptor 8
- Fzd7: frizzled homolog 7 -Drosophila
- Cnr2: cannabinoid receptor 2 -macrophage
- Il8ra (Cxcr1): High affinity interleukin-8 receptor A
- Oxgr1: oxoglutarate -alpha-ketoglutarate receptor 1
- Tas2r144: ’taste receptor, type 2, member 144’
- Sucnr1: Succinate receptor 1
- Tshr: thyroid stimulating hormone receptor isoform 2 precursor
- Fzd9: frizzled homolog 9 -Drosophila
- Gpr15: G protein-coupled receptor 15
- F2rl2: coagulation factor II -thrombin receptor-like 2
- Nmur1: Neuromedin-U receptor 1
- Chrm5: Muscarinic acetylcholine receptor M5
- Ednrb: Putative uncharacterized protein
- Aplnr: Apelin receptor
- Mas1: cdna:known chromosome:NCBIM37:17:13033943:13061009:-1
- Grm3: ’glutamate receptor, metabotropic 3’
- F2rl1: coagulation factor II -thrombin receptor-like 1
- Lpar5: Lysophosphatidic acid receptor 5
- Cckbr: Gastrin/cholecystokinin type B receptor
- Il8rb (Cxcr2): High affinity interleukin-8 receptor B
- Cxcr4: Isoform CXCR4-B of C-X-C chemokine receptor type 4
- Adra1d: ’adrenergic receptor, alpha 1d ’
- Adrb3: Isoform B of Beta-3 adrenergic receptor
- Ccr7: chemokine -C-C motif receptor 7
- Cxcr3: chemokine -C-X-C motif receptor 3
- Rgr: RPE-retinal G protein-coupled receptor
- Tas2r118: ’taste receptor, type 2, member 118’
- Tas2r137: ’taste receptor, type 2, member 137 ’
- Npbwr1: Neuropeptides B/W receptor type 1
- Ccr1: chemokine -C-C motif receptor 1
- Sstr5: Putative uncharacterized protein
- Ptgir: ’Prostaglandin I receptor -IP, isoform CRA_a ’
- Emr4 (Adgre4): ’EGF-like module containing, mucin-like, hormone receptor-like sequence 4’
- Tacr1: Tachykinin receptor 1
- Gpr64 (Adgrg2): Isoform 5 of G-protein coupled receptor 64
- Gnrhr: Gonadotropin-releasing hormone receptor
- Xcr1: chemokine -C motif receptor 1
- Galr3: Galanin receptor type 3
- Emr1 (Adgre1): ’EGF-like module containing, mucin-like, hormone receptor-like sequence 1’
- Cxcr6: chemokine -C-X-C motif receptor 6
- Sctr: secretin receptor
- C3ar1: C3a anaphylatoxin chemotactic receptor
- Adra2c: cdna:known chromosome:NCBIM37:5:35621363:35624530:1
- Oprm1: Mu-opioid receptor variant MOR-1Vii
- Lphn3 (Adgrl3): Isoform 6 of Latrophilin-3
- Gpr119: Glucose-dependent insulinotropic receptor
- Lpar1: Isoform 2 of Lysophosphatidic acid receptor 1
- Ppyr1 (Npy4r): pancreatic polypeptide receptor 1
- Grm4: Isoform 2 of Metabotropic glutamate receptor 4
- F2rl3: coagulation factor II -thrombin receptor-like 3
- Cxcr5: chemochine -C-X-C motif receptor 5
- Niacr1 (Hcar2): Nicotinic acid receptor
- Chrm2: ’cholinergic receptor, muscarinic 2, cardiac’
- P2ry13: ’purinergic receptor P2Y, G-protein coupled 13’
- Tas2r123: ’taste receptor, type 2, member 123’
- Mtnr1a: Melatonin receptor 1A splice variant
- Avpr1b: arginine vasopressin receptor 1B
- Gpbar1: G-protein coupled bile acid receptor 1
- Ptafr: Platelet-activating factor receptor
- Ltb4r1: Leukotriene B4 receptor 1
- Htr1b: 5-hydroxytryptamine -serotonin receptor 1B
- Rxfp3: relaxin family peptide receptor 3
- Casr: Isoform B of Extracellular calcium-sensing receptor
- Sstr2: Isoform B of Somatostatin receptor type 2
- Gprc5b: ’G protein-coupled receptor, family C, group 5, member B’
- Fzd4: frizzled homolog 4 -Drosophila
- Cxcr7 (Ackr3): chemokine -C-X-C motif receptor 7
- Htr1a: 5-hydroxytryptamine -serotonin receptor 1A
- S1pr1: sphingosine-1-phosphate receptor 1
- Npy6r: Neuropeptide Y receptor type 6
- Mc5r: melanocortin 5 receptor
- Opn4: opsin 4 -melanopsin
- Drd1a: D-1A dopamine receptor
- Lpar4: Lysophosphatidic acid receptor 4
- Htr2b: 5-hydroxytryptamine -serotonin receptor 2B
- Opn5: Isoform 1 of Opsin-5
- Gpr50: Putative uncharacterized protein
- Ccr2: chemokine -C-C motif receptor 2
- Grm5: Isoform 2 of Metabotropic glutamate receptor 5
- Gper (Gper1): G-protein coupled estrogen receptor 1
- Tas2r119: ’taste receptor, type 2, member 119 ’
- Bdkrb2: Isoform Long of B2 bradykinin receptor
- Prlhr: Prolactin-releasing peptide receptor
- Ptger2: prostaglandin E receptor 2 -subtype EP2
- Tbxa2r: Thromboxane A2 receptor
- Mchr1: Melanin-concentrating hormone receptor 1
- Grm6: ’glutamate receptor, metabotropic 6’
- Adra1b: ’Adrenergic receptor, alpha 1b, isoform CRA_a ’
- Tacr2: cdna:known chromosome:NCBIM37:10:61715504:61728738:1
- Npy1r: Isoform NPY1-R alpha of Neuropeptide Y receptor type 1
- Prokr1: Prokineticin receptor 1
- Ptger4: ’Prostaglandin E receptor 4 -Subtype EP4, isoform CRA_b ’
- Htr1d: 5-hydroxytryptamine -serotonin receptor 1D
- Hrh2: histamine receptor H 2 isoform 1
- Mc1r: melanocortin 1 receptor
- Gpr143: G-protein coupled receptor 143
- Fzd1: frizzled homolog 1 -Drosophila
- Gcgr: glucagon receptor precursor